Category: Embryonal Neoplasm
Organism: Homo sapiens
Source: DisGeNet, disease

Members (15):
ATF7IP, BUB1B, CD9, DMRT1, DPPA3, ERCC1, ERCC4, GDF3, KITLG, NANOG, PHC1, POU5F1, SCNN1A, SLC2A3, TRIP13